EC 3.5.1.82: N-acyl-D-glutamate deacylase (BRENDA)
Reaction: N-acyl-D-glutamate + H2O = a carboxylate + D-glutamate
Class: Hydrolases > Acting on carbon-nitrogen bonds, other than peptide bonds > In linear amides
Synonyms: Amidase, long-chain acylglutamate, D-AGase, Deacylase, long-chain-fatty-acyl-glutamate, Deacylase, N-acyl-D-glutamate, EC 3.5.1.55, Long chain acyl aminoacylase, N-acyl-D-glutamate amidohydrolase

Protein in Pseudomonas sp.: studied in [Wakayama 1995b, Wakayama 1996, Sakai 1991a, Sakai 1991b]
Natural substrates and products in Pseudomonas sp.: the enzyme is inducibly produced by D-isomers of N-acetylglutamate, Glu, Asp, and Asn [Sakai 1991a]
Substrates and products in Pseudomonas sp.: N-Acetyl-D-Glu + H2O -> acetate + D-Glu [Wakayama 1995b, Wakayama 1996, Sakai 1991b]; Glycyl-D-Glu + H2O -> Gly + D-Glu (0.79% of the activity with N-formyl-D-Glu) [Sakai 1991a]; N-Acetyl-D-Glu + H2O -> acetate + D-Glu (58% of the activity with N-formyl-D-Glu) [Sakai 1991a]; N-Butyl-D-Glu + H2O -> Butanoate + D-Glu (21% of the activity with N-formyl-D-Glu) [Sakai 1991a]; N-Chloroacetyl-D-Glu + H2O -> Chloroacetate + D-Glu (7.5% of the activity with N-formyl-D-Glu) [Sakai 1991a]; N-Formyl-D-Glu + H2O -> Formate + D-Glu [Sakai 1991a]; N-Propionyl-D-Glu + H2O -> Propanoate + D-Glu (16% of the activity with N-formyl-D-Glu) [Sakai 1991a]; Glycyl-D-Glu + H2O -> Gly + D-Glu [Sakai 1991b]; N-Butyl-D-Glu + H2O -> Butanoate + D-Glu [Sakai 1991b]; N-Chloroacetyl-D-Glu + H2O -> Chloroacetate + D-Glu [Sakai 1991b]; N-Formyl-D-Glu + H2O -> Formate + D-Glu (most preferred substrate) [Sakai 1991b]; N-Propionyl-D-Glu + H2O -> Propanoate + D-Glu [Sakai 1991b]
Metals and ions in Pseudomonas sp.: Zinc (contains 2.06-2.61 gatom of Zn per mol of enzyme. The zinc atom is required for the catalytic activity and stability) [Wakayama 1995b]
Activators (+) in Pseudomonas sp.: 2,4,6-Trinitrobenzene-1-sulfonate (1 mM, 13% inhibition) [Wakayama 1996]; 2-oxoglutarate [Wakayama 1996]; 4-(2-aminoethyl)benzenesulfonyl fluoride hydrochloride (1 mM, 22% inhibition) [Wakayama 1996]; 5,5'-dithiobis(2-nitrobenzoic acid) (1 mM, 10% inhibition) [Wakayama 1996]; diethyl dicarbonate (1 mM, 86% inhibition. Protected by N-acetyl-D Glu or 2-oxo-ketoglutarate) [Wakayama 1996]; diisopropyl fluorophosphate (1 mM, 15% inhibition) [Wakayama 1996]; glyoxylate [Wakayama 1996]; N-Acetylimidazole (1 mM, 21% inhibition) [Wakayama 1996]; PCMB (1 mM, 18% inhibition) [Wakayama 1996]; Phenylglyoxal (1 mM, 46% inhibition) [Wakayama 1996]; phenylmethylsulfonyl fluoride (1 mM, 40% inhibition) [Wakayama 1996]; tosyl-L-lysine chloromethyl ketone (1 mM, 30% inhibition) [Wakayama 1996]; tosyl-L-phenylalanine chloromethyl ketone (1 mM, 39% inhibition) [Wakayama 1996]; acetate [Sakai 1991a]
Inhibitors (-) in Pseudomonas sp.: 1,10-phenanthroline (rapid inactivation even at an alkaline pH, 9.3) [Wakayama 1995b]; Cu2+ [Wakayama 1995b, Sakai 1991a]; EDTA (reactivation: Zn2+, 66%, Co2+, 40%, or Mn2+ 9%) [Wakayama 1995b]; Fe2+ [Wakayama 1995b]; Zn2+ [Wakayama 1995b, Sakai 1991a]; EDTA [Sakai 1991a]; Fe3+ [Sakai 1991a]; Hg2+ [Sakai 1991a]
KM in Pseudomonas sp.: 6.67 mM for N-Acetyl-D-Glu [Sakai 1991a]
Specific activity in Pseudomonas sp.: 589 µmol/min/mg [Sakai 1991a]; 1100 µmol/min/mg [Sakai 1991b]
Subunits in Pseudomonas sp.: monomer (1 * 55000, SDS-PAGE) [Wakayama 1995b, Sakai 1991a]; monomer (1 * 59000, SDS-PAGE) [Sakai 1991b]
Molecular weight in Pseudomonas sp.: 44000 Da (gel filtration) [Wakayama 1995b, Sakai 1991a]; 55000 Da (1 * 55000, SDS-PAGE) [Wakayama 1995b, Sakai 1991a]; 49000 Da (gel filtration) [Sakai 1991b]; 59000 Da (1 * 59000, SDS-PAGE) [Sakai 1991b]
pH optimum in Pseudomonas sp.: 6.5-7.5 [Sakai 1991a]
Temperature optimum in Pseudomonas sp.: 45 °C [Sakai 1991a]
pH stability in Pseudomonas sp.: 9-9.5 (45°C, quite stable, regardless of the presence or absence of MgCl2) [Sakai 1991a]
Thermal stability in Pseudomonas sp.: Zn2+ increases heat stability. Thermal stability increases about 10°C in the presence of Zn2+ or Co2+. The optimal concentration for Zn2+ at 45°C and pH 6.5 is 0.03-0.05 mM. The optimal concentration for Co2+ at 45°C, pH 6.5 is 1.0-2.0 mM [Wakayama 1995b]; 45 °C (10 min, in absence of added metal ions, 60-70% loss of activity) [Wakayama 1995b]; 41 °C (10 min, in absence of a stabilizer, 50% loss of activity) [Sakai 1991a]; 48 °C (10 min, in presence of Mg2+, 50% loss of activity) [Sakai 1991a]
Stability in Pseudomonas sp.: Na+, K+, Mg2+, Ba2+ or glycerol stabilizes [Sakai 1991a]

Protein in Achromobacter xylosoxidans: subsp. xylosoxydans A-6 [Wakayama 1995a]; studied in [Yoshimune 2005, Yoshimune 2004]
Natural substrates and products in Achromobacter xylosoxidans: N-acetyl-D-glutamate + H2O -> acetate + D-glutamate [Yoshimune 2005]
Substrates and products in Achromobacter xylosoxidans: N-Acetyl-D-Glu + H2O -> acetate + D-Glu [Wakayama 1995a]; the enzyme is specific for N-acyl-D-glutamate [Yoshimune 2004]
Metals and ions in Achromobacter xylosoxidans: Ba2+ (stabilizes partially at 1 mM) [Yoshimune 2005]; Co2+ (stabilizes, optimal at 1 mM, no activation of enzymic activity) [Yoshimune 2005]; Mg2+ (stabilizes partially at 1 mM) [Yoshimune 2005]; effects on enzyme stability by metal ions, overview [Yoshimune 2005]; Zn2+ (required, D-AGase is a zinc-metalloenzyme, stabilizes partially, no activation of enzymic activity) [Yoshimune 2005]
Inhibitors (-) in Achromobacter xylosoxidans: N-acetyl-DL-glutamate (substrate inhibition at high concentration, 94% inhibition at 1 M, the inhibition is reduced by Co2+) [Yoshimune 2005]
Specific activity in Achromobacter xylosoxidans: 38.1 µmol/min/mg (soluble recombinant enzyme from expression without chaperones and trigger factor) [Yoshimune 2004]; 95.8 µmol/min/mg (soluble recombinant enzyme from co-expression with chaperones and trigger factor) [Yoshimune 2004]
Subunits in Achromobacter xylosoxidans: x * 59000, SDS-PAGE [Wakayama 1995a]; x * 51490, calculation from nucleotide sequence [Wakayama 1995a]
Molecular weight in Achromobacter xylosoxidans: 51490 Da (x * 51490, calculation from nucleotide sequence) [Wakayama 1995a]; 59000 Da (x * 59000, SDS-PAGE) [Wakayama 1995a]
pH optimum in Achromobacter xylosoxidans: 7 (assay at) [Yoshimune 2005]
Temperature optimum in Achromobacter xylosoxidans: 30 °C (assay at) [Yoshimune 2005]
Stability in Achromobacter xylosoxidans: Co2+ stabilizes [Yoshimune 2005]
Cloning in Achromobacter xylosoxidans: the deduced amino acid sequence of the cloned N-acyl-D-glutamate amidohydrolase shows high sequence homology with those of N-acyl-D-aspartate amidohydrolase, 46%, and D-aminoacylase, 47%, from Alcaligenes A-6 [Wakayama 1995a]; overexpression of D-AGase in Escherichia coli [Yoshimune 2005]; overexpression of active D-AGase in Escherichia coli strain JM109 or strain BL21 partially in inclusion bodies, co-expression of chaperones GroELS, DnaKJE, and trigger factor TF [Yoshimune 2004]
Application in Achromobacter xylosoxidans: synthesis (the enzyme is used for production of D-glutamate, Co2+ might be a useful additive for stabilization of the enzyme) [Yoshimune 2005]
Names used in Achromobacter xylosoxidans: D-AGase [Yoshimune 2005, Yoshimune 2004]; N-acyl-D-glutamate amidohydrolase [Yoshimune 2005, Yoshimune 2004]

Protein in Pseudomonas sp. 5f-1: studied in [Wakayama 1995b, Wakayama 1996]
Substrates and products in Pseudomonas sp. 5f-1: N-Acetyl-D-Glu + H2O -> acetate + D-Glu [Wakayama 1995b, Wakayama 1996]

Substrates and products in Achromobacter xylosoxidans A-6: the enzyme is specific for N-acyl-D-glutamate [Yoshimune 2004]

References:
[Wakayama 1995a] Wakayama, M.; Ashika, T.; Miyamoto, Y.; Yoshikawa, T.; Sonoda, Y.; Sakai, K.; Moriguchi, M. Primary structure of N-acyl-D-glutamate amidohydrolase from Alcaligenes xylosoxydans subsp. xylosoxydans A-6 (1995), J. Biochem., 118, 204-209.
[Wakayama 1995b] Wakayama, M.; Miura, Y.; Oshima, K.; Sakai, K.; Moriguchi, M. Metal-characterization of N-acyl-D-glutamate amidohydrolase from Pseudomonas sp. strain 5f-1 (1995), Biosci. Biotechnol. Biochem., 59, 1489-1492.
[Wakayama 1996] Wakayama, M.; Tsutsumi, T.; Yada, H.; Sakai, K.; Moriguchi, M. Chemical modification of histidine residue of N-acyl-D-glutamate amidohydrolase from Pseudomonas sp. 5f-1 (1996), Biosci. Biotechnol. Biochem., 60, 650-653.
[Sakai 1991a] Sakai, K.; Oshima, K.; Moriguchi, M. Purification and characterization of N-acyl-D-glutamate amidohydrolase from Pseudomonas sp. strain 5f-1 (1991), Appl. Environ. Microbiol., 57, 2540-2543.
[Sakai 1991b] Sakai, K.; Imamura, K.; Sonoda, Y.; Kido, H.; Moriguchi, M. Purification and characterization of N-acyl-D-glutamate deacylase from Alcaligenes xylosoxydans subsp. xylosoxydans A-6 (1991), FEBS Lett., 289, 44-46.
[Yoshimune 2005] Yoshimune, K.; Hirayama, A.; Moriguchi, M. A metal ion as a cofactor attenuates substrate inhibition in the enzymatic production of a high concentration of D-glutamate using N-acyl-D-glutamate amidohydrolase (2005), Biotechnol. Lett., 27, 1325-1328.
[Yoshimune 2004] Yoshimune, K.; Ninomiya, Y.; Wakayama, M.; Moriguchi, M. Molecular chaperones facilitate the soluble expression of N-acyl-D-amino acid amidohydrolases in Escherichia coli (2004), J. Ind. Microbiol. Biotechnol., 31, 421-426.